Vmn1r84 (MGI:MGI:2159655)
Organism: Mus musculus
Type: Gene Ontology causal activity model

Annotated activities:
- Vmn1r84 acts causally upstream of or within response to pheromone [PMID 11802169]
- Vmn1r84 has pheromone binding [PMID 11802169]
- Vmn1r84 has pheromone receptor activity [PMID 11802169]
Other statements:
- Vmn1r84 (located in plasma membrane) [PMID 11802169]